RAE1: pathway-derived functional interactions
Reactome functional interaction network. Organism: Homo sapiens.

- RAE1 acts on [activation, catalysis, same complex, shared input] KPNB1, RAN.
- RAE1 acts on [activation, catalysis] KPNA1.
- RAE1 acts on [activation, same complex, shared input] ALYREF, CASC3, EIF4A3, MAGOH, MAGOHB, NCBP1, NCBP2, NXF1, NXF2, NXT1, POLDIP3, RBM8A, RNPS1, SRRM1, UPF3B, XPO1.
- RAE1 acts on [activation, shared input] CDC40, CHTOP, DHX38, SARNP, SLU7, SRSF1, SRSF11, SRSF2, SRSF3, SRSF4, SRSF5, SRSF6, SRSF7, SRSF9, THOC1, THOC2, THOC3, THOC5, THOC6, THOC7, U2AF1, U2AF1L4, U2AF2, ZC3H11A.
- RAE1 acts on [activation] CPSF1, CPSF2, CPSF3, CPSF4, DDX20, EIF4E, FIP1L1, GEMIN2, GEMIN4, GEMIN5, GEMIN6, GEMIN7, GEMIN8, PHAX, SLBP, SMN1, SNRPB, SNRPD1, SNRPD2, SNRPD3, SNRPE, SNRPF, SNRPG, SNUPN, SYMPK, WDR33.
- RAE1 acts on [catalysis, same complex, shared input] RANBP2.
- RAE1 acts on [catalysis, same complex] UBE2I.
- RAE1 acts on [catalysis, same reaction] KPNA2.
- RAE1 acts on [catalysis] AGO2, AURKB, BIRC5, CDCA8, GCK, GCKR, HDAC4, HIKESHI, HNRNPC, HSPA1B, INCENP, IPO8, KPNA3, KPNA4, KPNA5, KPNA7, MDM2, PML, SP100, SUMO1, SUMO2, SUMO3, TOP2A, XPOT.
- RAE1 inhibits (-) [inhibition] IRF3, IRF7.
- RAE1 is acted on by [catalysis] CCNB1, CCNB2, CDK1, NEK6, NEK9.
- RAE1 is functionally linked, without direction, to [same complex, shared input] AAAS, BANF1, HMGA1, NDC1, NPM1, NUP107, NUP133, NUP153, NUP155, NUP160, NUP188, NUP205, NUP210, NUP214, NUP35, NUP37, NUP42, NUP43, NUP50, NUP54, NUP58, NUP62, NUP85, NUP88, NUP93, NUP98, POM121, POM121C, PSIP1, SEC13, SEH1L, TPR.
- RAE1 is functionally linked, without direction, to [same complex] RANGAP1.
- RAE1 is functionally linked, without direction, to [same reaction] GLE1, PIAS3.
- RAE1 is functionally linked, without direction, to [shared input] DYNC1H1, DYNC1I1, DYNC1I2, DYNC1LI1, DYNC1LI2, DYNLL1, DYNLL2.
- RAE1 is inhibited by (-) [inhibition] ISG15.